Regulon: CadR-PbrR regulon
Species: Laribacter hongkongensis HLHK9
Database: RegPrecise 3
Biological process: Lead resistance; Cadmium resistance
Effector: Lead ion, (Pb2+); Cadmium, ion (Cd2+)
Regulator family: MerR
Regulator locus tag: LHK_00450
Regulog: CadR-PbrR - Various betaproteobacteria
Regulator type: Transcription factor
Regulation mode: activator
Size: 1 genes in 1 operons
Method: comparative genomics reconstruction; positions are relative to the first gene's start codon

Regulated operons:
Operon cadA
  Site: ACCCTATAGTAGCTCCAGGGT at -48 (score 6.2)
  cadA (LHK_00449): Lead, cadmium, zinc and mercury transporting ATPase (EC 3.6.3.3)
